Positive Salt Tolerance Modulation via Vermicompost Regulation of SOS1 Gene Expression and Antioxidant Homeostasis in Vicia faba Plant
Positive Salt Tolerance Modulation via Vermicompost Regulation of SOS1 Gene Expression and Antioxidant Homeostasis in Vicia faba Plant. Rehab El-Dakak, et al. Plants (Basel). 2021 Nov;10(11):2477. PMC8621451, F5a

(a). Proposed regulation mechanism for the physiological role of SOS signaling pathway in response to 200 mM NaCl stress of Vicia faba plant leaves, adapted after []. CW: cell wall, PM: plasma membrane, EA: Enzymatic antioxidants; NEA: Non-Enzymatic antioxidants. (b). Proposed regulation mechanism for the physiological role of SOS signaling pathway in eliciting 200 mM NaCl stress of Vicia faba plant leaves previously supported with 10% VC, adapted after [].

Possible Homo sapiens genes, matched automatically to the figure's text: CA1, SOS2, SOD1, SOD2, SOD3, CAT, CRAT, GLYAT, APEX1, PPOX, SOS1, ATP8A2
